Regulon: PSD1 regulon
Organism: Saccharomyces cerevisiae S288c
Source: YEASTRACT+ (part 2 of 2)
Targets: 3159 genes: 0 with DNA binding evidence, 3159 with expression evidence, 0 with both
Sign: positive means that the factor raises the gene's expression
Systematic name: YNL169C
Product: phosphatidylserine decarboxylase 1

ABD1, VVS1, GPX2, MRPS5, SRB6, RCF3, RIB5, SHG1, MIC12, YPT10, MRPL37, SDH8, BIT2, HSM3, UBX7, DPB3, SAF1, MRPL27, YBR284W, APE3, CTP1, VBA2, PCA1, MAL31, PEX34,
PBN1, APA1, KTA1, POF1, GLK1, GID7, ATG22, GRX1, LSB5, STE50, HIS4, HBN1, STP22, MRPL32, YCP4, DFP3, ADP1, PGK1, PET18, HSP30, SLM5, RBK1, BUD5, MATALPHA2, IMG1,
ARE1, YIH1, TAH1, TVS1, CPR4, IMG2, SOL2, FUB1, PTC6, AHC2, TRX3, CSM1, ABP1, CDC50, HMRA2, HMRA1, YCR102C, PAU3, ADH7, ADY3, GUD1, AIM6, GYP7, MFG1, PTP1,
HBT1, FMP45, YDL218W, TIM22, GDH2, PRR2, UGA4, YCX1, RTN2, MRPL11, MGT1, YDL199C, ASF2, MRX19, UGX2, SFA1, CDC36, ATG9, RPN5, YDL144C, SCM3, ARF2, VCX1, CDC48, YDL124W,
SNA4, HEM25, ATG20, TMA17, MSS2, GET3, BUG1, RPN6, UBX3, RAM1, NUR1, YDL086W, NDE2, MDH3, YET3, PEX19, YDL057W, MCH1, PBP4, SLC1, STP4, NPC2, FAD1, MTF2, SLM3,
ARP2, MRX9, RTK1, DIA3, GPD1, GPM2, RPN4, APC11, RPT2, NTH1, RCR2, SNQ2, MLG1, GCV1, ATG31, RAD28, MIX14, PST2, MRH1, EHD3, RSM10, NRG1, TPI1, CDC34, PST1,
EMC10, YOS9, TGL2, UBC5, YDR061W, AIM7, OCA6, DOS2, PAA1, TPS2, SHU2, PET100, STN1, AFR1, UBC13, BMH2, TVP15, TMS1, YDR109C, MRX14, MRPL1, FIN1, YDR131C, CTH1, CPR1,
CWC15, TAF10, CDC37, HSP42, ARG82, RSM24, CSN9, CDC1, HST4, CBS2, RAV2, COQ4, AHA1, SPR28, YDR222W, CRF1, IVY1, COX20, FMN1, MRPL7, AMD2, TRS23, VHS1, YDR248C, HSP78,
YAP6, YDR262W, PEX10, MSW1, CCC2, GLO2, TLD1, MRX10, MGP12, INM2, RTT103, DPL1, MHR1, PFU1, PIB1, IPK1, OMS1, YFT2, MRPL35, SKP1, PEX3, UBX5, MRPS28, MRP1, CNL1,
GGA1, YPR1, FRQ1, PHO92, BCS1, ARH1, YRA1, CIN10, RVS167, IAT4, SPT3, RPT3, NCB2, HPT1, DIT2, DIT1, MRP20, PDR15, ADE8, CAD1, RPN9, CYM1, PPM1, THI74, APT2,
TSA2, TFB3, MRPL28, TLG1, UGO1, JIP4, YDR476C, PEX29, CWC21, VPS60, IZH1, MZM1, RSM28, SPG3, SMT3, SDH7, EMI1, EMI2, GRH1, APA2, HSP31, YDR541C, DSF1, YEL068C, PRB1,
VMA8, FRD1, IES6, YEF1, CYC7, UTR4, RAD23, ECM10, PXP1, UBC8, GLC3, VAB2, FMP52, PAC2, YER010C, TIR1, PRE1, HEM14, SPC25, GPA2, RPN3, MIG3, CHZ1, YER034W, EDC2,
PHM8, HVG1, YEN1, MXR1, ERG28, ACA1, CAJ1, JHD1, PIC2, HMF1, PET117, CEM1, GPP2, THO1, TDA2, YER076C, YER079W, GET2, YER084W, AIM10, IES5, PUP3, SHC1, PRS2, AST2,
SSA4, RTT105, SPR6, AVT6, SCS2, YER121W, YER134C, RTR1, COX15, MAG1, DDI1, SPI1, YER152C, YER158C, BUR6, RAD4, GCG1, ADK2, GRX4, BMH1, PDA1, DMC1, FMP10, PUG1, AQY3,
EMP47, OTU1, LAM5, ACT1, YPT1, CAK1, CAF16, GYP8, MDJ1, HSP12, HXT10, WWM1, BLM10, SEC4, YPI1, RPN11, YFH7, FAR7, UBP6, CMK1, IGD1, YFR018C, CSS2, ROG3, CDC26,
IRC6, MRX20, BNA6, PRE4, RPN12, HXK1, RMR1, PDE1, ANK1, HAP2, SAP4, SHE10, VID30, MTC3, MDM34, MIG2, SIP2, POX1, YIP4, DSD1, YGL185C, GTS1, ATG1, SPO74, CUP2,
YIP5, AIM14, ARI1, AMS1, LYS5, MRF1, HUL5, MRM2, PCL10, RSM23, CWC23, MON1, GPG1, COQ8, RMD9, VPS73, TOS8, NBP35, MMS2, GUP1, YGL081W, KXD1, HSF1, MNP1, OLE1,
RPT6, ALG13, RIM8, HEM2, YGL039W, PNC1, CKB1, JAC1, SCL1, MPO1, PMC1, COG7, RPN14, ERP6, ERG26, ECT1, YGR017W, UGA1, DPC29, MSP1, YGR035C, CAX4, MTE1, NQM1, RME1,
UFD1, SCM4, FMP48, MCO32, SPR3, ERG25, COX18, SPT4, GID10, ROM1, MRPL25, PEX8, TOM20, MRP13, PIL1, PDC6, CTT1, DBF2, MDR1, PCP1, GTF1, YGR111W, SHY1, YGR127W, SYF2,
YGR130C, PHB1, PEX4, PRE9, LSB1, VPS62, BTN2, SKN1, THI4, ECL1, NAT2, GTO1, RTS3, GTR2, MRPS35, CLC1, PEX35, CBP4, ERG1, RNR4, TIM13, XKS1, YGR201C, YCH1, TDA10,
MVB12, CIR1, TRX2, RSM27, MRPL9, PET54, HSV2, PHB2, NAS6, MIC26, YGR237C, PEX21, CPD1, SOL4, PUP2, ENO1, COQ6, GND2, HUA1, RTT102, RNH70, CAB4, YOR1, BGL2, ERV29,
MAL13, MAL11, ARN2, PXP3, DFP4, YHL042W, MUP3, SBP1, GOS1, ECM29, SNF6, AIM17, APM2, DUR3, YLF2, ETP1, SHU1, MRP4, HSE1, OSH7, ERG11, SOD2, TDA3, DIA4, VPS29,
YSC84, DAP2, YHI9, PIH1, PUT2, RRF1, CPR2, FYV4, VMA22, PCL5, QNS1, PPE1, PTC7, RTC3, HXT4, HXT1, HXT5, PAL2, BIG1, GRE3, TRR2, CTM1, ERP5, UBA4, YHR112C,
APE4, COX23, CIA2, NDT80, YHR130C, IGO2, YHR138C, YHR140W, CRP1, MRPL6, PEX28, LIN1, REC104, TDA11, PEX18, YAP1801, SOL3, ATG7, ENO2, FMO1, STB5, OYE2, YHR180W, GND1, ERG9,
CTF8, MDM31, NVJ1, AIM18, AIM46, RPN10, SMN1, CRG1, YHR210C, SDL1, SOA1, YIL165C, NIT1, SUC2, POT1, COA1, RRD1, VPR1, ATG32, OM45, FLX1, AYR1, QDR1, HIS5, POR2,
SDP1, PFK26, XBP1, SGA1, FMC1, FYV10, RSM25, AVT7, AIM19, RCI37, RPN2, HOP1, PCI8, MAM33, RNR3, FIS1, ARC15, YIL059C, RGI2, VHR1, YIL055C, MMF1, PCL7, PIG2, PKP1,
GVP36, CST6, CAP2, BCY1, EMA17, ATG45, YKE4, VID28, YIL014C-A, PDR11, TIR3, DOT5, NAS2, BET1, AIM21, EGH1, YIR016W, MET28, YAP5, MRS1, INA22, MND2, DAL4, DAL7, DAL3,
LYS1, NRE1, IRC24, HYR1, GTT1, YPS6, YIR042C, IMA5, HXT8, PEX2, YJL206C, NCE101, MBB1, ELO1, ATG36, GON7, ATP12, ASG7, TPK1, YJL163C, FMP33, PIR5, FBP26, SNA3, ROQ1,
TIM17, RPB4, AIM23, NIT2, NCA3, SET4, PAM16, LSB6, MRPL49, RNR2, PET130, TPH3, MAD3, SYS1, COX16, PRE3, APL1, CAL4, GPI14, ESS1, TES1, PET191, HUL4, MLO127, VPS55,
SSC1, TAH11, UTR1, OSM1, RAD7, YJR056C, APS2, ARP3, MOG1, TMH11, YJR096W, YUH1, AIM25, RSM26, VPS25, SOD1, RSM7, TDA4, STE24, IBA57, ENT3, STR2, TTI2, HOM6, YJR142W,
BAT2, YJR149W, SOR1, MCH2, FRE2, COS9, UBA1, CBT1, EMC3, YKT6, MIA40, MST1, SDS22, ACP1, CNB1, HYM1, PXA2, MTR2, NNK1, MRPL38, KKQ8, MRP49, PIR3, YKL162C, KDX1,
ELF1, RCN1, GPM1, NNR2, MCR1, RPT1, MRP8, MRPL31, CMC1, RCI50, SSH4, VPH2, SBA1, YKL107W, APE1, YPF1, MTC2, YJU3, MBR1, YKL091C, CYT2, SRX1, SMY1, AAN1, OSI1,
YKL069W, YET1, FBA1, MPE1, TOA2, ASK1, SFK1, LPX2, VPS24, PTM1, UGP1, GPX1, SKA1, RAM2, ARC19, LAC1, CAP1, MRP17, DID4, OSH6, MRPL13, MEH1, YPT52, HEL1, YKR018C,
IRS4, VPS51, NTR2, DAL80, DID2, PLN1, NAP1, FMP46, MRS4, GLG1, PAM17, CCP1, GPT2, BET3, YKR070W, YKR075C, ECM4, MTD1, MRPL20, SRL3, UBP11, SIR1, GTT2, JLP1, YLL056C,
YCT1, COF1, LDB18, VPS13, UBI4, ISA1, HSP104, PAU17, POM33, YEH1, YLR001C, SSL1, TEN1, LOT6, PML1, SNF7, YLR030W, YLR031W, MLH2, TRX1, PDC1, YLR046C, EMA19, OSW2, ERG3,
SHM2, PER33, MEF1, XYL2, LAM6, FMP25, BOS1, SIC1, EMP46, SRL2, ARP6, XDJ1, NYV1, HRT3, ICT1, ERG27, APC9, SEN2, REX3, YLR108C, AHP1, TML25, SRN2, YLR122C, PUT1,
GID11, PCD1, ASP3-4, YLR161W, MAS1, SHH4, PUS5, APS1, IDP2, YLR177W, TFS1, UPS1, PBA1, COQ9, MSS51, QRI5, HMX1, PNP1, ATG38, CRR1, CPR6, COA4, MSC3, YLR225C, BNA5,
LIP2, SSP120, SYM1, NDL1, YLR257W, GSY2, HSP60, DCS1, CMG1, PIG1, RSO55, PUT7, ECI1, MEC3, GUF1, COQ11, YLR297W, YHC1, ECM38, UBC12, YLR311C, ATG39, MRPL15, PEX30, YLR326W,
CHS5, YLR345W, CIS1, NIT3, ATG33, ADE13, STE11, ARC18, STP3, NAM2, REH1, CCW14, BLS1, CTR3, RPN13, ATG17, ATG23, CAR2, MRPL4, NGK1, YLR460C, YML131W, MSC1, PGA3, GTR1,
CTK3, COQ5, CUE4, TSL1, TAF13, PRE8, YML083C, CFF1, CPR3, DAK1, SML1, CMP2, YML053C, AIM32, CAT2, VPS71, AMD1, RAD52, RCF1, TSA1, UBX2, RAD33, YAP1, GLO1, VRL1,
YPT7, MIX17, PLB2, ADI1, HXT2, ERG5, FMS1, UBC7, MSS1, MRPL3, CSI1, YMR027W, TAP42, EIS1, IMP2, CCS1, YET2, ARA2, CSM3, FAR3, STB2, AAC1, YMR057C, SAM37, UBX4,
AVO2, TVP18, ABF2, IRC21, SDD2, VPS20, ISF1, ADH3, YMR085W, PDL32, YMR090W, SNO1, SNZ1, MTG1, YMR099C, LAF1, YMR103C, PGM2, SPG4, HFD1, YMR114C, SHH3, ADE17, ERG29, GID8,
GAT2, CIN4, RIM11, LDO16, IMP1, YIM1, YMR155W, TPP1, AIM36, MRPS8, CVM1, HLJ1, MME1, YMR173W-A, FPY1, CTL1, YMR181C, MRPS17, GCV2, SPG5, MRPL24, ICY1, YMR196W, VTI1, ROT1,
RAD14, ERG2, TOM40, YMR206W, ERG12, MGL2, FSH2, ORA1, MTF1, DFG5, FAA4, GAD1, MLO1, YMR253C, GFD1, ROY1, YMR262W, CUE1, PPA2, URA10, SCS7, DSK2, PRM15, GPI12, ABZ2,
TDA1, HER2, GSR1, PRC1, LIP1, YME2, ADH2, GLC8, PRE5, YMR315W, YMR316C-B, DDI2, KRE1, ABH1, ATP11, DAL82, ZIM17, MRPS18, BXI1, RIM21, MSB3, HCH1, ERG24, GOR1, BSC4,
IST1, MRPL17, ZWF1, NAR1, YTP1, YNL234W, PDR16, ELA1, ATG4, ADE12, IES2, PEX17, RRG9, YNL208W, SPS19, NNR1, YNL195C, YNL194C, MRPL19, NPR1, PBR1, MRPL22, MDG1, PSD1, FMP41,
YNL165W, YGP1, ASI2, IGO1, NSG2, CUZ1, PGA2, ALF1, YNL146W, MPF1, MEP2, SRV2, NAM9, FPR1, YNL134C, FYV6, TOM22, ESBP6, MRP35, YNL115C, MIC27, RAS2, APP1, YPT53, YNL092W,
SAL1, SWS2, TPM1, APJ1, MSK1, LAT1, AQR1, YDJ1, MTQ1, YNL058C, OCA2, YNL046W, NCE103, SSN8, YNL011C, IDP3, SIS1, LST8, MRP7, VPS27, ATG3, YNR014W, TIM23, ARE2, ATP23,
MRPL50, PPG1, ABZ1, SOL1, ARC35, MRPS12, MRX15, MSO1, LYS9, FRE4, YNR064C, DSE4, YNR068C, BDS1, YOL163W, YOL162W, CSS3, ENB1, HPF1, GRE2, PEX11, RIB4, HRT1, VPS68, MDH2,
SMF1, MCH4, MSN1, SHR5, IZH4, PKH2, COQ3, ADH1, PHM7, ATG34, ATG19, DSC2, SDH5, INP54, APM4, MAM3, THI20, PSH1, RRT8, PEX15, NTG2, PRE6, MSE1, OPI10, MIM1,
IFM1, TLG2, CMK2, MDM12, COQ10, RPB11, PFA4, IZH2, YSP3, DNL4, SGT2, TIR2, YOR015W, ROD1, YOR019W, HSP10, AHC1, STI1, PEP12, CYC2, GLO4, CUE5, IRC23, STD1, RSB1,
TMC1, VHS3, LPL1, YOR062C, YOR097C, YOR111W, RPT5, PFY1, CAT5, IAH1, ADE2, YOR131C, BAG7, SPP2, MRPL23, ATG40, PDR5, ISN1, PUP1, PET123, PNS1, DDP1, DCS2, MPC54, GSP2,
YOR186W, IES4, PEX27, AIM41, RCN2, DSC3, ISU2, MCP1, WTM1, MGE1, YOR238W, DGA1, CLP1, TUM1, CDC31, HNT3, RPT4, RPN8, GPN2, RBL2, PNT1, RIM20, RDL1, RDL2, YOR289W,
YOR292C, MBF1, CPA1, MCH5, HSH49, PDR10, VMA4, MRS2, YOR338W, TFB6, SNX3, HAP5, PRE10, ALD4, ATF1, RDR1, FRE3, FIT2, FIT3, HSP33, ERR1, YPL278C, YPL264C, CUB1, YPL247C,
HSP82, ENV7, VMA11, USV1, YPL229W, CHP1, GRE1, FMP40, PCL8, CBP3, THI6, LEA1, PGC1, TPK2, OXR1, UIP4, MRPL40, COX10, OYE3, DAP1, PEP4, RRD2, PRP46, ATG5, PPT2,
PXA1, SPP1, COX11, RNY1, DBP1, MRP51, IDI1, SSE1, MSD1, ATG21, INA17, MGR2, MSY1, PNG1, EEB1, YPL088W, YDC1, UBP16, VPS28, CWC27, GRX5, LCL1, LEE1, CAM1, MRX11,
YPL039W, PMA2, YFS1, SUV3, ERG10, HST2, MRPS16, NCR1, LSP1, SNF8, AIM45, HAL1, ICL2, REC8, MRX21, CMR3, YPR015C, EAF3, ATH1, VMA13, ERV2, TIP41, MSF1, ATG11, BRR1,
JID1, UBA3, ISA2, OPY2, MRL1, GRS2, YPR084W, ASR1, RDS3, TMH18, MRPL51, PRE2, ISR1, YTH1, RPN7, GLD1, THI22, YPR127W, ANT1, NAT3, MSS18, TAZ1, YPR147C, YPR148C, NCE102,
SUE1, CUR1, GPH1, RHO1, MRP2, YPR172W, BET2, PRP4, HDA3, AOS1, GDB1, MLC2, HPA2, ARR2, ARR3, HED1, BDH2, BDH1, PEX22, AIM2, BOL3, BOL1, GCV3, CYC3, CDC19,
YAL037W, FUN19, SNC1, FRT2, SAW1, ATS1, TPD3, NTG1, SYN8, DEP1, MDM10, SPO7, FUN14, ADE1, MST28, MIX23, SFT2, ECM21, MRX3, ROX3, SCS22, MRP21, HOI1, PET112, ATG8,
SSA3, PRX1, SHP1, SEC17, MOH1, RRT1, PRE7, MRPL16, RIB1, PIM1, LDB7, PDR3, ECM15, COQ1, RCR1, UGA2, FLR1, POA1, SCO2, ETR1, PDX3, CSG2, SCO1, ZTA1, FMP23,
REG2, RFS1, YBR053C, YRO2, MRX18, YBR062C, CNM1, TIP1, HSP26, SLM4, UBC4, AAC3, IML2, PRY1, ICS3, YJL070C, YJL068C, MPM1, MRPL8, YHC3, IKS1, LOG1, TIM54, PEP8, AIM22,
SDH9, SNX4, ECM19, YCL012C, IMP21, GIP2, YHR054C-B, YHR052C-B

RNA-seq analysis - TF Over-expression vs WT (indirect evidence; Weidberg 2018, PMID 29650645). Strain W303. Condition: Grown overnight in YPD at 30°C to saturation, then diluted in fresh YPD  and grown until they reached logarithmic phase. Transcription factor gene overexpression for 4h. Genes positively regulated (1583):
TIM12, PBY1, FES1, VID24, IML3, AIM3, CMD1, YSA1, RAD16, TKL2, PGI1, KTR4, BEM1, LDH1, FTH1, AME1, NGR1, SDS24, ATG12, PCS60, TDP1, SLX1, SWC5, ARC40, VHC1,
ABD1, VVS1, GPX2, MRPS5, SRB6, RCF3, RIB5, SHG1, MIC12, YPT10, MRPL37, SDH8, BIT2, HSM3, UBX7, DPB3, SAF1, MRPL27, YBR284W, APE3, CTP1, VBA2, PCA1, MAL31, PEX34,
PBN1, APA1, KTA1, POF1, GLK1, GID7, ATG22, GRX1, LSB5, STE50, HIS4, HBN1, STP22, MRPL32, YCP4, DFP3, ADP1, PGK1, PET18, HSP30, SLM5, RBK1, BUD5, MATALPHA2, IMG1,
ARE1, YIH1, TAH1, TVS1, CPR4, IMG2, SOL2, FUB1, PTC6, AHC2, TRX3, CSM1, ABP1, CDC50, HMRA2, HMRA1, YCR102C, PAU3, ADH7, ADY3, GUD1, AIM6, GYP7, MFG1, PTP1,
HBT1, FMP45, YDL218W, TIM22, GDH2, PRR2, UGA4, YCX1, RTN2, MRPL11, MGT1, YDL199C, ASF2, MRX19, UGX2, SFA1, CDC36, ATG9, RPN5, YDL144C, SCM3, ARF2, VCX1, CDC48, YDL124W,
SNA4, HEM25, ATG20, TMA17, MSS2, GET3, BUG1, RPN6, UBX3, RAM1, NUR1, YDL086W, NDE2, MDH3, YET3, PEX19, YDL057W, MCH1, PBP4, SLC1, STP4, NPC2, FAD1, MTF2, SLM3,
ARP2, MRX9, RTK1, DIA3, GPD1, GPM2, RPN4, APC11, RPT2, NTH1, RCR2, SNQ2, MLG1, GCV1, ATG31, RAD28, MIX14, PST2, MRH1, EHD3, RSM10, NRG1, TPI1, CDC34, PST1,
EMC10, YOS9, TGL2, UBC5, YDR061W, AIM7, OCA6, DOS2, PAA1, TPS2, SHU2, PET100, STN1, AFR1, UBC13, BMH2, TVP15, TMS1, YDR109C, MRX14, MRPL1, FIN1, YDR131C, CTH1, CPR1,
CWC15, TAF10, CDC37, HSP42, ARG82, RSM24, CSN9, CDC1, HST4, CBS2, RAV2, COQ4, AHA1, SPR28, YDR222W, CRF1, IVY1, COX20, FMN1, MRPL7, AMD2, TRS23, VHS1, YDR248C, HSP78,
YAP6, YDR262W, PEX10, MSW1, CCC2, GLO2, TLD1, MRX10, MGP12, INM2, RTT103, DPL1, MHR1, PFU1, PIB1, IPK1, OMS1, YFT2, MRPL35, SKP1, PEX3, UBX5, MRPS28, MRP1, CNL1,
GGA1, YPR1, FRQ1, PHO92, BCS1, ARH1, YRA1, CIN10, RVS167, IAT4, SPT3, RPT3, NCB2, HPT1, DIT2, DIT1, MRP20, PDR15, ADE8, CAD1, RPN9, CYM1, PPM1, THI74, APT2,
TSA2, TFB3, MRPL28, TLG1, UGO1, JIP4, YDR476C, PEX29, CWC21, VPS60, IZH1, MZM1, RSM28, SPG3, SMT3, SDH7, EMI1, EMI2, GRH1, APA2, HSP31, YDR541C, DSF1, YEL068C, PRB1,
VMA8, FRD1, IES6, YEF1, CYC7, UTR4, RAD23, ECM10, PXP1, UBC8, GLC3, VAB2, FMP52, PAC2, YER010C, TIR1, PRE1, HEM14, SPC25, GPA2, RPN3, MIG3, CHZ1, YER034W, EDC2,
PHM8, HVG1, YEN1, MXR1, ERG28, ACA1, CAJ1, JHD1, PIC2, HMF1, PET117, CEM1, GPP2, THO1, TDA2, YER076C, YER079W, GET2, YER084W, AIM10, IES5, PUP3, SHC1, PRS2, AST2,
SSA4, RTT105, SPR6, AVT6, SCS2, YER121W, YER134C, RTR1, COX15, MAG1, DDI1, SPI1, YER152C, YER158C, BUR6, RAD4, GCG1, ADK2, GRX4, BMH1, PDA1, DMC1, FMP10, PUG1, AQY3,
EMP47, OTU1, LAM5, ACT1, YPT1, CAK1, CAF16, GYP8, MDJ1, HSP12, HXT10, WWM1, BLM10, SEC4, YPI1, RPN11, YFH7, FAR7, UBP6, CMK1, IGD1, YFR018C, CSS2, ROG3, CDC26,
IRC6, MRX20, BNA6, PRE4, RPN12, HXK1, RMR1, PDE1, ANK1, HAP2, SAP4, SHE10, VID30, MTC3, MDM34, MIG2, SIP2, POX1, YIP4, DSD1, YGL185C, GTS1, ATG1, SPO74, CUP2,
YIP5, AIM14, ARI1, AMS1, LYS5, MRF1, HUL5, MRM2, PCL10, RSM23, CWC23, MON1, GPG1, COQ8, RMD9, VPS73, TOS8, NBP35, MMS2, GUP1, YGL081W, KXD1, HSF1, MNP1, OLE1,
RPT6, ALG13, RIM8, HEM2, YGL039W, PNC1, CKB1, JAC1, SCL1, MPO1, PMC1, COG7, RPN14, ERP6, ERG26, ECT1, YGR017W, UGA1, DPC29, MSP1, YGR035C, CAX4, MTE1, NQM1, RME1,
UFD1, SCM4, FMP48, MCO32, SPR3, ERG25, COX18, SPT4, GID10, ROM1, MRPL25, PEX8, TOM20, MRP13, PIL1, PDC6, CTT1, DBF2, MDR1, PCP1, GTF1, YGR111W, SHY1, YGR127W, SYF2,
YGR130C, PHB1, PEX4, PRE9, LSB1, VPS62, BTN2, SKN1, THI4, ECL1, NAT2, GTO1, RTS3, GTR2, MRPS35, CLC1, PEX35, CBP4, ERG1, RNR4, TIM13, XKS1, YGR201C, YCH1, TDA10,
MVB12, CIR1, TRX2, RSM27, MRPL9, PET54, HSV2, PHB2, NAS6, MIC26, YGR237C, PEX21, CPD1, SOL4, PUP2, ENO1, COQ6, GND2, HUA1, RTT102, RNH70, CAB4, YOR1, BGL2, ERV29,
MAL13, MAL11, ARN2, PXP3, DFP4, YHL042W, MUP3, SBP1, GOS1, ECM29, SNF6, AIM17, APM2, DUR3, YLF2, ETP1, SHU1, MRP4, HSE1, OSH7, ERG11, SOD2, TDA3, DIA4, VPS29,
YSC84, DAP2, YHI9, PIH1, PUT2, RRF1, CPR2, FYV4, VMA22, PCL5, QNS1, PPE1, PTC7, RTC3, HXT4, HXT1, HXT5, PAL2, BIG1, GRE3, TRR2, CTM1, ERP5, UBA4, YHR112C,
APE4, COX23, CIA2, NDT80, YHR130C, IGO2, YHR138C, YHR140W, CRP1, MRPL6, PEX28, LIN1, REC104, TDA11, PEX18, YAP1801, SOL3, ATG7, ENO2, FMO1, STB5, OYE2, YHR180W, GND1, ERG9,
CTF8, MDM31, NVJ1, AIM18, AIM46, RPN10, SMN1, CRG1, YHR210C, SDL1, SOA1, YIL165C, NIT1, SUC2, POT1, COA1, RRD1, VPR1, ATG32, OM45, FLX1, AYR1, QDR1, HIS5, POR2,
SDP1, PFK26, XBP1, SGA1, FMC1, FYV10, RSM25, AVT7, AIM19, RCI37, RPN2, HOP1, PCI8, MAM33, RNR3, FIS1, ARC15, YIL059C, RGI2, VHR1, YIL055C, MMF1, PCL7, PIG2, PKP1,
GVP36, CST6, CAP2, BCY1, EMA17, ATG45, YKE4, VID28, YIL014C-A, PDR11, TIR3, DOT5, NAS2, BET1, AIM21, EGH1, YIR016W, MET28, YAP5, MRS1, INA22, MND2, DAL4, DAL7, DAL3,
LYS1, NRE1, IRC24, HYR1, GTT1, YPS6, YIR042C, IMA5, HXT8, PEX2, YJL206C, NCE101, MBB1, ELO1, ATG36, GON7, ATP12, ASG7, TPK1, YJL163C, FMP33, PIR5, FBP26, SNA3, ROQ1,
TIM17, RPB4, AIM23, NIT2, NCA3, SET4, PAM16, LSB6, MRPL49, RNR2, PET130, TPH3, MAD3, SYS1, COX16, PRE3, APL1, CAL4, GPI14, ESS1, TES1, PET191, HUL4, MLO127, VPS55,
SSC1, TAH11, UTR1, OSM1, RAD7, YJR056C, APS2, ARP3, MOG1, TMH11, YJR096W, YUH1, AIM25, RSM26, VPS25, SOD1, RSM7, TDA4, STE24, IBA57, ENT3, STR2, TTI2, HOM6, YJR142W,
BAT2, YJR149W, SOR1, MCH2, FRE2, COS9, UBA1, CBT1, EMC3, YKT6, MIA40, MST1, SDS22, ACP1, CNB1, HYM1, PXA2, MTR2, NNK1, MRPL38, KKQ8, MRP49, PIR3, YKL162C, KDX1,
ELF1, RCN1, GPM1, NNR2, MCR1, RPT1, MRP8, MRPL31, CMC1, RCI50, SSH4, VPH2, SBA1, YKL107W, APE1, YPF1, MTC2, YJU3, MBR1, YKL091C, CYT2, SRX1, SMY1, AAN1, OSI1,
YKL069W, YET1, FBA1, MPE1, TOA2, ASK1, SFK1, LPX2, VPS24, PTM1, UGP1, GPX1, SKA1, RAM2, ARC19, LAC1, CAP1, MRP17, DID4, OSH6, MRPL13, MEH1, YPT52, HEL1, YKR018C,
IRS4, VPS51, NTR2, DAL80, DID2, PLN1, NAP1, FMP46, MRS4, GLG1, PAM17, CCP1, GPT2, BET3, YKR070W, YKR075C, ECM4, MTD1, MRPL20, SRL3, UBP11, SIR1, GTT2, JLP1, YLL056C,
YCT1, COF1, LDB18, VPS13, UBI4, ISA1, HSP104, PAU17, POM33, YEH1, YLR001C, SSL1, TEN1, LOT6, PML1, SNF7, YLR030W, YLR031W, MLH2, TRX1, PDC1, YLR046C, EMA19, OSW2, ERG3,
SHM2, PER33, MEF1, XYL2, LAM6, FMP25, BOS1, SIC1, EMP46, SRL2, ARP6, XDJ1, NYV1, HRT3, ICT1, ERG27, APC9, SEN2, REX3, YLR108C, AHP1, TML25, SRN2, YLR122C, PUT1,
GID11, PCD1, ASP3-4, YLR161W, MAS1, SHH4, PUS5, APS1, IDP2, YLR177W, TFS1, UPS1, PBA1, COQ9, MSS51, QRI5, HMX1, PNP1, ATG38, CRR1, CPR6, COA4, MSC3, YLR225C, BNA5,
LIP2, SSP120, SYM1, NDL1, YLR257W, GSY2, HSP60, DCS1, CMG1, PIG1, RSO55, PUT7, ECI1, MEC3, GUF1, COQ11, YLR297W, YHC1, ECM38, UBC12, YLR311C, ATG39, MRPL15, PEX30, YLR326W,
CHS5, YLR345W, CIS1, NIT3, ATG33, ADE13, STE11, ARC18, STP3, NAM2, REH1, CCW14, BLS1, CTR3, RPN13, ATG17, ATG23, CAR2, MRPL4, NGK1, YLR460C, YML131W, MSC1, PGA3, GTR1,
CTK3, COQ5, CUE4, TSL1, TAF13, PRE8, YML083C, CFF1, CPR3, DAK1, SML1, CMP2, YML053C, AIM32, CAT2, VPS71, AMD1, RAD52, RCF1, TSA1, UBX2, RAD33, YAP1, GLO1, VRL1,
YPT7, MIX17, PLB2, ADI1, HXT2, ERG5, FMS1, UBC7, MSS1, MRPL3, CSI1, YMR027W, TAP42, EIS1, IMP2, CCS1, YET2, ARA2, CSM3, FAR3, STB2, AAC1, YMR057C, SAM37, UBX4,
AVO2, TVP18, ABF2, IRC21, SDD2, VPS20, ISF1, ADH3, YMR085W, PDL32, YMR090W, SNO1, SNZ1, MTG1, YMR099C, LAF1, YMR103C, PGM2, SPG4, HFD1, YMR114C, SHH3, ADE17, ERG29, GID8,
GAT2, CIN4, RIM11, LDO16, IMP1, YIM1, YMR155W, TPP1, AIM36, MRPS8, CVM1, HLJ1, MME1, YMR173W-A, FPY1, CTL1, YMR181C, MRPS17, GCV2, SPG5, MRPL24, ICY1, YMR196W, VTI1, ROT1,
RAD14, ERG2, TOM40, YMR206W, ERG12, MGL2, FSH2, ORA1, MTF1, DFG5, FAA4, GAD1, MLO1, YMR253C, GFD1, ROY1, YMR262W, CUE1, PPA2, URA10, SCS7, DSK2, PRM15, GPI12, ABZ2,
TDA1, HER2, GSR1, PRC1, LIP1, YME2, ADH2, GLC8, PRE5, YMR315W, YMR316C-B, DDI2, KRE1, ABH1, ATP11, DAL82, ZIM17, MRPS18, BXI1, RIM21, MSB3, HCH1, ERG24, GOR1, BSC4,
IST1, MRPL17, ZWF1, NAR1, YTP1, YNL234W, PDR16, ELA1, ATG4, ADE12, IES2, PEX17, RRG9, YNL208W, SPS19, NNR1, YNL195C, YNL194C, MRPL19, NPR1, PBR1, MRPL22, MDG1, PSD1, FMP41,
YNL165W, YGP1, ASI2, IGO1, NSG2, CUZ1, PGA2, ALF1, YNL146W, MPF1, MEP2, SRV2, NAM9, FPR1, YNL134C, FYV6, TOM22, ESBP6, MRP35, YNL115C, MIC27, RAS2, APP1, YPT53, YNL092W,
SAL1, SWS2, TPM1, APJ1, MSK1, LAT1, AQR1, YDJ1, MTQ1, YNL058C, OCA2, YNL046W, NCE103, SSN8, YNL011C, IDP3, SIS1, LST8, MRP7, VPS27, ATG3, YNR014W, TIM23, ARE2, ATP23,
MRPL50, PPG1, ABZ1, SOL1, ARC35, MRPS12, MRX15, MSO1, LYS9, FRE4, YNR064C, DSE4, YNR068C, BDS1, YOL163W, YOL162W, CSS3, ENB1, HPF1, GRE2, PEX11, RIB4, HRT1, VPS68, MDH2,
SMF1, MCH4, MSN1, SHR5, IZH4, PKH2, COQ3, ADH1, PHM7, ATG34, ATG19, DSC2, SDH5, INP54, APM4, MAM3, THI20, PSH1, RRT8, PEX15, NTG2, PRE6, MSE1, OPI10, MIM1,
IFM1, TLG2, CMK2, MDM12, COQ10, RPB11, PFA4, IZH2, YSP3, DNL4, SGT2, TIR2, YOR015W, ROD1, YOR019W, HSP10, AHC1, STI1, PEP12, CYC2, GLO4, CUE5, IRC23, STD1, RSB1,
TMC1, VHS3, LPL1, YOR062C, YOR097C, YOR111W, RPT5, PFY1, CAT5, IAH1, ADE2, YOR131C, BAG7, SPP2, MRPL23, ATG40, PDR5, ISN1, PUP1, PET123, PNS1, DDP1, DCS2, MPC54, GSP2,
YOR186W, IES4, PEX27, AIM41, RCN2, DSC3, ISU2, MCP1, WTM1, MGE1, YOR238W, DGA1, CLP1, TUM1, CDC31, HNT3, RPT4, RPN8, GPN2, RBL2, PNT1, RIM20, RDL1, RDL2, YOR289W,
YOR292C, MBF1, CPA1, MCH5, HSH49, PDR10, VMA4, MRS2, YOR338W, TFB6, SNX3, HAP5, PRE10, ALD4, ATF1, RDR1, FRE3, FIT2, FIT3, HSP33, ERR1, YPL278C, YPL264C, CUB1, YPL247C,
HSP82, ENV7, VMA11, USV1, YPL229W, CHP1, GRE1, FMP40, PCL8, CBP3, THI6, LEA1, PGC1, TPK2, OXR1, UIP4, MRPL40, COX10, OYE3, DAP1, PEP4, RRD2, PRP46, ATG5, PPT2,
PXA1, SPP1, COX11, RNY1, DBP1, MRP51, IDI1, SSE1, MSD1, ATG21, INA17, MGR2, MSY1, PNG1, EEB1, YPL088W, YDC1, UBP16, VPS28, CWC27, GRX5, LCL1, LEE1, CAM1, MRX11,
YPL039W, PMA2, YFS1, SUV3, ERG10, HST2, MRPS16, NCR1, LSP1, SNF8, AIM45, HAL1, ICL2, REC8, MRX21, CMR3, YPR015C, EAF3, ATH1, VMA13, ERV2, TIP41, MSF1, ATG11, BRR1,
JID1, UBA3, ISA2, OPY2, MRL1, GRS2, YPR084W, ASR1, RDS3, TMH18, MRPL51, PRE2, ISR1, YTH1, RPN7, GLD1, THI22, YPR127W, ANT1, NAT3, MSS18, TAZ1, YPR147C, YPR148C, NCE102,
SUE1, CUR1, GPH1, RHO1, MRP2, YPR172W, BET2, PRP4, HDA3, AOS1, GDB1, MLC2, HPA2, ARR2, ARR3, HED1, BDH2, BDH1, PEX22, AIM2, BOL3, BOL1, GCV3, CYC3, CDC19,
YAL037W, FUN19, SNC1, FRT2, SAW1, ATS1, TPD3, NTG1, SYN8, DEP1, MDM10, SPO7, FUN14, ADE1, MST28, MIX23, SFT2, ECM21, MRX3, ROX3, SCS22, MRP21, HOI1, PET112, ATG8,
SSA3, PRX1, SHP1, SEC17, MOH1, RRT1, PRE7, MRPL16, RIB1, PIM1, LDB7, PDR3, ECM15, COQ1, RCR1, UGA2, FLR1, POA1, SCO2, ETR1, PDX3, CSG2, SCO1, ZTA1, FMP23,
REG2, RFS1, YBR053C, YRO2, MRX18, YBR062C, CNM1, TIP1, HSP26, SLM4, UBC4, AAC3, IML2, PRY1, ICS3, YJL070C, YJL068C, MPM1, MRPL8, YHC3, IKS1, LOG1, TIM54, PEP8, AIM22,
SDH9, SNX4, ECM19, YCL012C, IMP21, GIP2, YHR054C-B, YHR052C-B
